folate polyglutamylation

Organism: Escherichia coli K-12 MG1655
Source: EcoCyc 27.1

Steps:
1. L-serine + a tetrahydrofolate-glutamate <=> glycine + a 5,10-methylene-tetrahydrofolate + H2O (EC 2.1.2.1; GLYOHMETRANS-RXN)
   enzyme: 5,10-methylenetetrahydrofolate:glycine hydroxymethyltransferase, encoded by glyA (b2551); cofactors: pyridoxal 5'-phosphate; inhibited by chloride (competitive), D-alanine, methylmethanethiosulfonate, 5,5'-dithio-bis-2-nitrobenzoate; Km glycine 250 µM, a tetrahydrofolate-glutamate 7.3 µM, L-serine 140 µM; kcat L-serine 11.4 /s; evidence: experimental, PMID 14276110, 4550600, 3891721, 3512553, 1731867, 1517215, 8226831, 7925461, 9523719, 10858298, 17341210, 19019081, 19883126. Note: Partial purification and characterization of glycine hydroxymethyltransferase reported in [PMID 4550600] used E. coli 113-3 (ATCC 11105), an E. coli W auxotroph.  The Kd for glycine is 850 µM [PMID 3891721]. The Kd for PLP is 5 nM [PMID 19883126].
2. a 5,10-methylene-tetrahydrofolate + L-glutamate + ATP => a 5,10-methylene-tetrahydrofolate + phosphate + ADP (EC 6.3.2.17; RXN0-2921)
   enzyme: methylene-tetrahydrofolylpolyglutamate synthetase, encoded by folC (b2315); evidence: experimental, PMID 1095054. Note: The methylene-THFglutamate synthetase activity is an alternative substrate reaction of folylpolyglutamate synthetase.
3. an N10-formyl-tetrahydrofolate + L-glutamate + ATP => an N10-formyl-tetrahydrofolate + ADP + phosphate (EC 6.3.2.17; FORMYLTHFGLUSYNTH-RXN)
   enzyme: 10-formyl-tetrahydrofolylpolyglutamate synthetase, encoded by folC (b2315); evidence: experimental, PMID 1095054, 2985605. Note: The formyl-THFglutamate synthetase activity is an alternative substrate reaction of folylpolyglutamate synthetase.
4. a tetrahydrofolate-glutamate + L-glutamate + ATP => a tetrahydrofolate-glutamate + phosphate + ADP (EC 6.3.2.17; FOLYLPOLYGLUTAMATESYNTH-RXN)
   enzyme: folylpoly-α-glutamate synthetase, gene not recorded; evidence: experimental, PMID 3536926
   enzyme: folylpoly-γ-glutamate synthetase, encoded by folC (b2315); cofactors: Mg2+, K+; inhibited by N5-methyl-tetrahydropteroyl mono-L-glutamate, 7,8-dihydrofolate monoglutamate, 7,8-dihydropteroate, 10-methyl-5,6,7,8-tetrahydropteroylglutamate, 10-formyl-tetrahydropterote; evidence: experimental, PMID 1095054. Note: ATP, Mg2+ and a monovalent cation are required for product formation. The monovalent cation requirement can be satisfied by K+, NH4+ or Rb+. NH4+ is more effective than K+ at low concentrations, but it becomes inhibitory at higher concentrations. Mn2+ can partially replace Mg2+. GTP and dATP were 20% and 54% as effective as ATP, respectively [PMID 1095054].  10-formyl-tetrahydrofolate apeared to be a more efficient substrate than tetrahydrofolate, or methylene-tetrahydrofolate in assays using partially purified enzyme preparations [PMID 1095054].  The enzyme was shown to add two glutamyl residues to tetrahydrofolate (tetrahydropteroylglutamate), producing in sequence tetrahydropteroyldiglutamate and tetrahydropteroyltriglutamate [PMID 14114858].

Genes (2): glyA, folC

Identifier: PWY-2161
Pathway class: Folate Biosynthesis
Evidence: experimental

Summary:
Folates are required in a variety of reactions (known as one-carbon metabolism) in both bacterial and mammalian tissues, where they act as carriers of one-carbon units in various oxidation states. These one-carbon units are utilized in the biosynthesis of various cellular components, including glycine, methionine, formylmethionine, thymidylate, pantothenate and purine nucleotides. 

During folate biosynthesis (as described in superpathway of tetrahydrofolate biosynthesis and salvage) the enzyme dihydrofolate synthetase (encoded in E. coli by folC) adds a glutamate residue to 7,8-dihydropteroate, resulting in 7,8-dihydrofolate, also known as H2PteGlu1. This molecule in turn is reduced by dihydrofolate reductase (FolA) to tetrahydrofolate (H4PteGlu1, or THF). THF can then be converted to several other folate molecules [PMID 11501996]. However, most folate molecules are further modified in cells by successive additions of glutamate residues, forming folate polyglutamtes (or folylpoly-γ-glutamates). Most of the glutamates are added by γ-carboxy-linked polyglutamylation via an amide linkage to the γ-carboxylate group of the folate or folate derivative. Since these isopeptide bonds are not the normal amide bonds they are not hydrolyzed by peptidases or proteases that are specific for α-carboxyl-linked peptide bonds. 

The addition of glutamyl residues probably occurs after the reduction of newly synthesized dihydrofolate to tetrahydrofolate and its conversion to other tetrahydrofolate derivatives.

Apparently, the glutamylation of folate residues serves several goals: it prevents the efflux of folates out of the cell, it increases the binding of folate cofactors to the enzymes of folate interconversion and biosynthesis, and in mammals, it allows the accumulation of folates in the mitochondria, which is required for glycine synthesis [PMID 10598551]. Folylpolyglutamates are generally better substrates for folate-dependent enzymes than their monoglutamyl counterparts. Km values decrease with increasing oligo-γ-glutamyl chain length [PMID 2688305]. At least in one case, the vitamin B12-independent methionine synthetase, there is an absolute requirement for the polyglutamate cofactor [PMID 2985605].

In addition, many folate enzymes are multifunctional and channel one-carbon units between reactions without achieving equilibrium with the cell medium. Therefore, the conjugated oligo-γ-glutamyl chain can potentially regulate the reaction rates, and allows channeling of the substrate between enzymes in a way which controls biosynthetic pathways [PMID 2688305].

Folylpoly-γ-glutamate synthetase (FPGS), the enzyme that catalyzes the conversion of folates to polyglutamates, has been purified from several organisms, including E. coli [PMID 2985605]. It is a MgATP-dependent enzyme present in all cells. FPGS forms a complex with MgATP, a folate derivative, and glutamate, in an ordered manner whereby the three substrates are added sequentially [PMID 11501996]. In E. coli, FPGS is a bi-functional enzyme, which also catalyzes the addition of glutamate to 7,8-dihydropteroate, generating 7,8,-dihydrofolate (dihydrofolate synthetase, (E.C# 6.3.2.12). 

In exponentially growing cells of E. coli folylpoly-γ- glutamates have short glutamate chain lengths: mono- and triglutamate derivatives are most abundant, with tetra-, penta- and hexaglutamate derivatives also present (in order of decreasing abundance). However, in stationary phase, cells contain longer-chain-length folypolyglutamates, with the predominant chain length containing six or seven glutamyl residues. These longer chains are generated by a second enzyme, which adds glutamate moieties in α-linkage to tetrahydropteroyl- triglutamates [PMID 3536926]. However, this enzyme has not been purified, nor has the gene encoding it been identified. 

Both folylpolyglutamate synthetases can accept several different folate derivatives as substrates. It seems that the preferred substrate for the addition of a second glutamate residue is 10-formyl-THF (10-formyl-H4PteGlu1), while the preferred substrate for the addition of a third glutamate residue is the glutamated form of 5,10-methylene-THF (5,10-methylene-H4PteGlu2).
